Relations of Homo sapiens PFDN5 in Comparative Toxicogenomics Database, through Pathway Commons
This database curates links between chemicals and genes. Its gene-to-gene pairs are inferred by rule, often only because both genes are linked to the same chemical, so the cited papers may not show a direct effect.

PFDN5 has its expression controlled by FGF2 [PMID 37664457].
PFDN5 has its state changed by AQP7 [PMID 11972053, 32406909]; AQP9 [PMID 11972053, 19341753, 32406909]; AS3MT [PMID 28537708, 32406909]; CTSL [PMID 23968587, 32406909]; GSTO1 [PMID 16930657, 32406909]; PNP [PMID 12928150, 19248796, 32406909]; SLCO1B1 [PMID 16479312, 32406909].
PFDN5 is affected by 17beta-estradiol [PMID 23019147]; 4,4'-sulfonyldiphenol [PMID 31601247]; Arsenic [PMID 25304211]; Bisphenol B [PMID 34186270]; Lactic Acid [PMID 30851411]; Vitamin E [PMID 19244175]; arsenite(3-) [PMID 32406909]; atrazine [PMID 22378314]; benzo[a]pyrene [PMID 27901495, 33278487]; biochanin A [PMID 12111696]; bisphenol A [PMID 30903817, 37567409]; calcitriol [PMID 16847355]; chloropicrin [PMID 26352163]; cisplatin; dicrotophos [PMID 28302478]; disodium selenite [PMID 16705456]; doxorubicin [PMID 29803840]; ethanol [PMID 11566570]; folic acid [PMID 16898872]; hydrogen peroxide [PMID 34581912]; ivermectin [PMID 32959892]; okadaic acid [PMID 28939011]; ouabain [PMID 17268060]; sodium arsenite [PMID 12377979, 17879257, 29361514]; tetrachloromethane [PMID 11566570].
PFDN5 is affected by valproic acid [PMID 23179753, 25979313].
PFDN5 is in a complex with G3BP1.